Organism: Homo sapiens

Regulation collected from pathway and interaction resources:
- CREB1 (Cyclic AMP-responsive element-binding protein 1) activates [this gene product] [SPIKE; PMID 20864035]
- ESR1 (Estrogen receptor) activates [this gene product] [SPIKE, Wang; PMID 18451880]
- MTA1 (Metastasis-associated protein MTA1) represses transcription of [this gene product] [GEREDB, IntAct, SIGNOR, TRRUST; PMID 18719363, 26028330]
- AR (Androgen receptor) regulates transcription of [this gene product] [HTRIdb; PMID 20610535]
- ESR1 (Estrogen receptor) induces transcription of [this gene product] [ExTRI, PAZAR, TRRUST, DoRothEA confidence A; PMID 15169784]
- FOXP3 (Forkhead box protein P3) regulates transcription of [this gene product] [HTRIdb; PMID 20554955]
- HDAC1 (Histone deacetylase 1) represses transcription of [this gene product] [IntAct; PMID 26028330]
- Binding partners, no direction known: MBD3 [HINT, Lit-BM-17; PMID 21258344, 25123934, 26028330, 12705869]

Intercellular roles and location: intracellular

Target: MTA3
Identifier: Q9BTC8
Protein name: Metastasis-associated protein MTA3